A human signalling or metabolic network element (an asterisk marks a variant)

## Definition
Glutamate -> GRM1 -> GNAQ -> PLCB -> IP3 -> (ITPR1+(ATXN2*,ATXN3*)) -> Ca2+ -- MCU -> Ca2+(mito) -- MPTP -> CYCS

## Steps
1) Glutamate (L-Glutamate) activates GRM1.
2) GRM1 activates GNAQ.
3) GNAQ activates PLCB (PLCB1, PLCB2, PLCB3, PLCB4).
4) PLCB leads to IP3 (D-myo-Inositol 1, 4, 5-trisphosphate).
5) IP3 activates (ITPR1+(ATXN2*,ATXN3*)) (ITPR1+(ATXN2*, ATXN3*)).
6) (ITPR1+(ATXN2*,ATXN3*)) leads to Ca2+ (Calcium cation).
7) Ca2+ is converted or moved to Ca2+(mito) (Calcium cation) by MCU.
8) Ca2+(mito) binds MPTP (VDAC1, VDAC2, VDAC3, SLC25A4, SLC25A5, SLC25A6, SLC25A31).
9) MPTP leads to CYCS.

## Variants
* 6311v1 (ATXN2*)  ATXN2 mutation
* 4287v1 (ATXN3*)  ATXN3 mutation

## Metabolites
* L-Glutamate (C00025)
* D-myo-Inositol 1,4,5-trisphosphate (C01245)
* Calcium cation (C00076)
* Calcium cation (C00076)

## Genes
* GRM1; glutamate metabotropic receptor 1 (GeneID 2911)
* GNAQ; G protein subunit alpha q (GeneID 2776)
* PLCB1; phospholipase C beta 1 (GeneID 23236)
* PLCB2; phospholipase C beta 2 (GeneID 5330)
* PLCB3; phospholipase C beta 3 (GeneID 5331)
* PLCB4; phospholipase C beta 4 (GeneID 5332)
* ITPR1; inositol 1,4,5-trisphosphate receptor type 1 (GeneID 3708)
* ATXN2; ataxin 2 (GeneID 6311)
* ATXN3; ataxin 3 (GeneID 4287)
* MCU; mitochondrial calcium uniporter (GeneID 90550)
* VDAC1; voltage dependent anion channel 1 (GeneID 7416)
* VDAC2; voltage dependent anion channel 2 (GeneID 7417)
* VDAC3; voltage dependent anion channel 3 (GeneID 7419)
* SLC25A4; solute carrier family 25 member 4 (GeneID 291)
* SLC25A5; solute carrier family 25 member 5 (GeneID 292)
* SLC25A6; solute carrier family 25 member 6 (GeneID 293)
* SLC25A31; solute carrier family 25 member 31 (GeneID 83447)
* CYCS; cytochrome c, somatic (GeneID 54205)

This network is Mutation-caused abberant ATXN2/3 to mGluR5-Ca2+ -apoptotic pathway.
KEGG network element N00957, Homo sapiens
Type: Variant

## Network maps
* Spinocerebellar ataxia (nt06462)
* Pathways of neurodegeneration (nt06466)

## Pathways
* Spinocerebellar ataxia (hsa05017)

## Diseases
* Spinocerebellar ataxia (SCA) (H00063)

## References
* Mark MD et al. Keeping Our Calcium in Balance to Maintain Our Balance. Biochem Biophys Res Commun 483:1040-1050 (2017) doi:10.1016/j.bbrc.2016.07.020
* Shimobayashi E and Kapfhammer JP. Calcium Signaling, PKC Gamma, IP3R1 and CAR8 Link Spinocerebellar Ataxias and Purkinje Cell Dendritic Development. Curr Neuropharmacol 16:151-159 (2018) doi:10.2174/1570159X15666170529104000
* Liu J et al. Deranged calcium signaling and neurodegeneration in spinocerebellar ataxia type 2. J Neurosci 29:9148-62 (2009) doi:10.1523/JNEUROSCI.0660-09.2009
* Kasumu A and Bezprozvanny I. Deranged calcium signaling in Purkinje cells and pathogenesis in spinocerebellar ataxia 2 (SCA2) and other ataxias. Cerebellum 11:630-9 (2012) doi:10.1007/s12311-010-0182-9
* Prestori F et al. Disrupted Calcium Signaling in Animal Models of Human Spinocerebellar Ataxia (SCA). Int J Mol Sci 21:E216 (2019) doi:10.3390/ijms21010216
